Organism: Homo sapiens
Source: DisGeNet, disease

Members (10):
BAZ1B, CLIP2, DLG4, ELN, GTF2I, GTF2IRD1, LIMK1, MLXIPL, RFC2, TBL2

Category: Williams Syndrome